NNC 711
Mus musculus, Comparative Toxicogenomics Database, MeSH C078793

Interactions in context:
- [NNC 711 results in decreased activity of SLC6A1 protein] which affects the susceptibility to Morphine (PMID 14598306)

Effects on cell and tissue processes:
- NNC 711 inhibits the reaction [Isoproterenol results in increased gamma-aminobutyric acid import], in Frontal Lobe (PMID 30170018)
- NNC 711 results in decreased gamma-aminobutyric acid import, in Frontal Lobe (PMID 30170018)
- NNC 711 inhibits the reaction [Potassium Chloride results in increased gamma-aminobutyric acid secretion], in Frontal Lobe (PMID 30170018)
